ofd1
Schizosaccharomyces pombe, Gene Ontology annotations (PomBase)

Regulator gene: SPBC6B1.08c, 2-oxoglutarate and Fe(2+) dioxygenase domain-containing protein 1

Targets (2):
- rps2302 (SPBP4H10.13), 40S ribosomal protein uS12: target of peptidyl-proline dioxygenase activity, direct assay, during or as part of cellular response to hypoxia, PMID 29083304
- rps23 (SPAC23C11.02c), 40S ribosomal protein uS12: target of peptidyl-proline dioxygenase activity, direct assay, PMID 29083304
